Organism: Homo sapiens
Assembly: Heterodimer

Components:
1. NFE2L1 processed chain (Endoplasmic reticulum membrane sensor NFE2L1, UniProt Q14494-PRO_0000443103), 1 copy
2. BACH2 (Transcription regulator protein BACH2, UniProt Q9BYV9), 1 copy

Evidence: physical interaction evidence used in manual assertion (ECO:0000353); intact:EBI-26590533
References: PMID 28186491, PMID 23661758, PMID 20102225

Complex: bZIP transcription factor complex, BACH2-NFE2L1
Complex Portal accession: CPX-2473

Transcription factor complex which binds to a specific DNA consensus sequence to regulate transcription. The DNA recognition sequence depends on the composition of the bZIP dimer with the complex either binding to the preferred region of one of the partners or to a novel bZIP cognate site.

Properties: Dimerization is mediated by the basic leucine-zipper (bZIP) 60-80 amino acid domain, consisting of a highly conserved DNA binding basic region and a more diversified leucine zipper dimerization region. The latter domain adopts an alpha helical structure where leucine, or leucine-like, side chains line up on the same side of the helix and interact with the alpha helix of the leucine zipper of the other family member to enable dimer formation. DNA binding specificity appears to be linked to low-affinity binding sites which guide transcription factors to their cognate target sites.

Gene Ontology: RNA polymerase II transcription regulatory region sequence-specific DNA binding (GO:0000977); DNA-binding transcription factor activity, RNA polymerase II-specific (GO:0000981); nucleus (GO:0005634); regulation of transcription by RNA polymerase II (GO:0006357); RNA polymerase II transcription regulator complex (GO:0090575)